Pathway figure: Melatonin activates G proteins by binding to the MT1 and MT2 receptors
Paper: Melatonin: a natural guardian in cancer treatment. Yurou Cao, et al. Front Pharmacol. 2025;16(NA). PMC12314884, F4
Text mining of the figure suggests these Homo sapiens genes: PTEN, PDK1, TSC2, TSC1, BAD, MDM2, CCND1, CTNNB1, BAX

Caption: Melatonin activates G proteins by binding to the MT1 and MT2 receptors. The dissociation of the Gβγ subunit further activates the downstream PI3K-AKT signaling pathway. AKT regulates the mTOR complex through phosphorylation, thereby affecting cell growth, metabolism, and survival. (PIP3:Phosphatidylinositol (3,4,5)-trisphosphate; PTEN:anticancer protein; PDK1:3-Phosphoinositide-Dependent Protein Kinase 1; TSC1/2:Tuberous Sclerosis Complex; GSK3:Glycogen Synthase Kinase 3; FoxO:Forkhead box class O; BAD:Pro-apoptotic BCL-2 family; MDM2:p53 tumor suppressor protein; 4EBP1:Translation suppression protein; p70s6k:Serine/threonine protein kinase). Created in BioRender. cao, y. (2025) https://BioRender.com/x11d1oe
